Organism: Homo sapiens
Source: UniProt tissue, tissue

Members (6):
1. AP5M1, IBTK, ITGA2B, MPIG6B, PLEKHO1, VIPR1

Category: Jurkat